Curated chemical-gene interactions, Comparative Toxicogenomics Database
Organism: Mesocricetus auratus

Interactions in context:
- the compound inhibits the reaction [ADRA1D protein results in increased susceptibility to Phenylephrine] (PMID 18604236)

Compound: BMY 7378 (MeSH C053428)
